PCCA, propionyl CoA carboxylase, alpha polypeptide (Homo sapiens)
============================================================

Lipid-related gene in the LIPID MAPS Proteome Database (LMP000403). Gene ID 5095. UniProt P05165.

Synonyms: -
Alternate names: propionyl-CoA carboxylase alpha chain, mitochondrial; PCCase alpha subunit; pccA complementation group; propanoyl-CoA:carbon dioxide ligase alpha subunit; propionyl Coenzyme A carboxylase, alpha polypeptide
Map Location: 13q32
EC Number: 6.4.1.3
Summary: The protein encoded by this gene is the alpha subunit of the heterodimeric mitochondrial enzyme Propionyl-CoA carboxylase. PCCA encodes the biotin-binding region of this enzyme. Mutations in either PCCA or PCCB (encoding the beta subunit) lead to an enzyme deficiency resulting in propionic acidemia. Multiple transcript variants encoding different isoforms have been found for this gene.[provided by RefSeq, May 2010]
Catalytic Activity: ATP + propanoyl-CoA + HCO(3)(-) = ADP + phosphate + (S)-methylmalonyl-CoA.
Cofactor: Name=biotin; Xref=ChEBI
Disease: Propionic acidemia type I (PA-1) [MIM
Pathway: Metabolic intermediate metabolism; propanoyl-CoA degradation; succinyl-CoA from propanoyl-CoA
Similarity: Contains 1 ATP-grasp domain. {ECO
Similarity: Contains 1 biotin carboxylation domain.
Similarity: Contains 1 biotinyl-binding domain.
Subcellular Location: Mitochondrion matrix .
Subunit: Probably a dodecamer composed of six biotin-containing alpha subunits and six beta subunits.
KEGG pathways: Carbon metabolism; Glyoxylate and dicarboxylate metabolism
Reactome pathways: Biotin transport and metabolism; Propionyl-CoA catabolism
GO function: ATP binding (IEA); biotin binding (TAS); biotin carboxylase activity (IEA); enzyme binding (IPI); metal ion binding (IEA); propionyl-CoA carboxylase activity (TAS)
GO process: biotin metabolic process (TAS); cellular lipid metabolic process (TAS); fatty acid beta-oxidation (TAS); short-chain fatty acid catabolic process (TAS); small molecule metabolic process (TAS); vitamin metabolic process (TAS); water-soluble vitamin metabolic process (TAS)
GO component: cytosol (TAS); mitochondrial matrix (TAS)
Domains: ATP-grasp fold; ATP-grasp fold, subdomain 1; ATP-grasp fold, subdomain 2; Biotin carboxylase, C-terminal; Biotin carboxylation domain; Biotin-binding site; Biotin/lipoyl attachment; Carbamoyl-phosphate synthase, large subunit, N-terminal; Carbamoyl-phosphate synthetase large subunit-like, ATP-binding domain; Pre-ATP-grasp domain; Rudiment single hybrid motif; Single hybrid motif